Organism: Homo sapiens
Specific function: Lectin that functions as pattern recognizing receptor (PRR) specific for beta-1,3-linked and beta-1,6-linked glucans, which constitute cell wall constituents from pathogenic bacteria and fungi (PubMed:11567029, PubMed:12423684). Necessary for the TLR2-mediated inflammatory response and activation of NF-kappa-B: upon beta-glucan binding, recruits SYK via its ITAM motif and promotes a signaling cascade that activates some CARD domain-BCL10-MALT1 (CBM) signalosomes, leading to the activation of NF-kappa-B and MAP kinase p38 (MAPK11, MAPK12, MAPK13 and/or MAPK14) pathways which stimulate expression of genes encoding pro-inflammatory cytokines and chemokines (By similarity). Enhances cytokine production in macrophages and dendritic cells (By similarity). Mediates production of reactive oxygen species in the cell (By similarity). Mediates phagocytosis of C.albicans conidia (PubMed:17230442). Binds T-cells in a way that does not involve their surface glycans and plays a role in T-cell activation. Stimulates T-cell proliferation. Induces phosphorylation of SCIMP after binding beta-glucans (By similarity).
Domains: Lectin_C (PF00059)

Pathways
C-type lectin receptor signaling pathway (map04625); Neutrophil extracellular trap formation (map04613); Phagosome (map04145); Tuberculosis (map05152)

Gene Ontology
Biological process: detection of fungus; positive regulation of interferon-gamma production; positive regulation of tumor necrosis factor production; positive regulation of cytokine production involved in inflammatory response; positive regulation of interleukin-1 beta production; positive regulation of interleukin-6 production; positive regulation of interleukin-10 production; positive regulation of interleukin-8 production; phagocytosis, recognition; carbohydrate mediated signaling; cellular response to molecule of fungal origin; defense response to protozoan; positive regulation of phagocytosis; detection of molecule of fungal origin; leukocyte activation involved in immune response; positive regulation of cell maturation; positive regulation of dendritic cell cytokine production; positive regulation of interleukin-2 production; positive regulation of lymphocyte activation; positive regulation of monocyte chemotactic protein-1 production; positive regulation of respiratory burst; positive regulation of stress-activated MAPK cascade; positive regulation of wound healing; positive regulation of cell migration; T cell activation; inflammatory response; positive regulation of nitric oxide biosynthetic process; positive regulation of gene expression; positive regulation of cell proliferation; cell recognition; positive regulation of cysteine-type endopeptidase activity involved in apoptotic process; innate immune response; positive regulation of superoxide anion generation; positive regulation of interleukin-12 production; positive regulation of peptidyl-tyrosine phosphorylation; positive regulation of killing of cells of other organism; positive regulation of protein complex assembly
Cellular component: cytoplasm; cell surface; plasma membrane; integral to membrane
Molecular function: MHC protein binding; (1->3)-beta-D-glucan binding; carbohydrate binding; identical protein binding; pattern recognition receptor activity; metal ion binding

References
PMID 14702039, PMID 15489334, PMID 16541075, PMID 12975309, PMID 11567029, PMID 11745369, PMID 11470510, PMID 11491532, PMID 12423684, PMID 16870151, PMID 17230442, PMID 19864674, PMID 20807886

Protein: C-type lectin domain family 7 member A (gene CLEC7A, UniProt Q9BXN2, HMDBP12648); also called Beta-glucan receptor, C-type lectin superfamily member 12, Dendritic cell-associated C-type lectin 1, DC-associated C-type lectin 1, Dectin-1